Pathway figure: Deduced biosynthetic pathway to benzoyl CoA in S
Paper: Strobilurin biosynthesis in Basidiomycete fungi. Risa Nofiani, et al. Nat Commun. 2018;9:3940. PMC6158276, F5

Caption: Deduced biosynthetic pathway to benzoyl CoA in S. tenacellus. The pathway converts phenylalanine 18 to benzoyl CoA 16, which is then the substrate for StPKS1 to give prestrobilurin A 11
